Text mining of the figure suggests these Homo sapiens genes: FL2, FL1, F2

Caption: Optical layout of the computational fundus camera. (a) Photo of the system with the main subsystems highlighted. (b) Annotated Zemax model of the system using paraxial lenses. Flood illumination of the fundus is provided with LEDs coupled through a liquid light guide (LLG). The annular slit (AS) is imaged to the outer edges of the pupil of the eye. Remitted light from the fundus is collected from the center of the pupil that is conjugate with a holed mirror (HM). A conventional image of the fundus is formed on S2. For computational imaging, the FM directs light through L3, which forms a conjugate pupil plane at the diffuser. (c) Reduced model of the diffuser imaging pathway with conjugate planes and distance variables defined. Values for these parameters are in Tables 1 and 2. Defocus error may be applied to the reduced eye by adjusting the distance between F and P by Δz
Paper: In vivo fundus imaging and computational refocusing with a diffuser-based fundus camera. Corey Simmerer, et al. Biophotonics Discov. 2025 Oct;2(4). PMC13101061, F2
Pathway figure: Optical layout of the computational fundus camera
